# EBV infection
Organism: Homo sapiens
SIGNOR pathway: SIGNOR-EI

Causal relations, from stimulus to outcome:
1. BZLF2 (Glycoprotein 42, Human herpesvirus 4 strain B95-8) [extracellular] is a component of EBV gH:gL:gp42 (complex) [extracellular].
  Evidence (PMID 9151859; Homo sapiens, B-lymphocyte): Infection of B lymphocytes by Epstein-Barr virus (EBV) requires attachment of virus via binding of viral glycoprotein gp350 to CD21 on the cell surface. Penetration of the cell membrane additionally involves a complex of three glycoproteins, gH, gL, and gp42. Glycoprotein gp42 binds to HLA-DR.
2. gL (Envelope glycoprotein L, Human herpesvirus 4 strain B95-8) [extracellular] is a component of EBV gH:gL:gp42 (complex) [extracellular].
  Evidence (PMID 9151859; Homo sapiens, B-lymphocyte): Infection of B lymphocytes by Epstein-Barr virus (EBV) requires attachment of virus via binding of viral glycoprotein gp350 to CD21 on the cell surface. Penetration of the cell membrane additionally involves a complex of three glycoproteins, gH, gL, and gp42. Glycoprotein gp42 binds to HLA-DR.
3. gH (Envelope glycoprotein H, Human herpesvirus 4 strain B95-8) [extracellular] is a component of EBV gH:gL:gp42 (complex) [extracellular].
  Evidence (PMID 9151859; Homo sapiens, B-lymphocyte): Infection of B lymphocytes by Epstein-Barr virus (EBV) requires attachment of virus via binding of viral glycoprotein gp350 to CD21 on the cell surface. Penetration of the cell membrane additionally involves a complex of three glycoproteins, gH, gL, and gp42. Glycoprotein gp42 binds to HLA-DR.
4. TGFB1 (Transforming growth factor beta-1 proprotein) [extracellular] up-regulates the activity of PI3K (complex) by binding.
  Evidence (PMID 19114990; Homo sapiens): While association of the TGF_RI receptor with p85 requires TGF-_ stimulation.
5. TGFB1 [extracellular] up-regulates NfKb-p65/p50 (complex) [nuclear factor] (indirect).
  Evidence (PMID 18586026; Homo sapiens): These data show that tgf-beta-induced nf-kappab activation is through tak1/mek-mediated aktactivation, which is essential for tgf-beta to support of osteoclast survival
6. TNF (Tumor necrosis factor) [extracellular] up-regulates the activity of PI3K (complex) (indirect).
  Evidence (PMID 10485710; Mus musculus): Tnf activates phosphatidylinositol-3-oh kinase (pi(3)k).
7. TNF [extracellular] up-regulates the activity of Inflammation (phenotype) (indirect).
  Evidence (PMID 23685857; Homo sapiens): Tumor necrosis factor α (TNF-α, also known as cachectin) is a strong pro-inflammatory cytokine which plays an important role in the immune system during inflammation, cell proliferation, differentiation and apoptosis
8. TNF [extracellular] up-regulates the activity of NfKb-p65/p50 (complex) [nuclear factor] (indirect).
  Evidence (PMID 8530143; Homo sapiens): Data from our laboratory demonstrate that the TNF signal transduction pathway-mediating NF-kappa B activation involves two phospholipases, a phosphatidylcholine-specific phospholipase C (PC-PLC) and an endosomal acidic sphingomyelinase (aSMase). The aSMase activation by TNF is secondary to the generation of 1,2-diacylglycerol (DAG) produced by a TNF-responsive PC-PLC. SMase and its product ceramide induce degradation of the NF-kappa B inhibitor I kappa B as well as NF-kappa B activation.
9. IGF1 (Insulin-like growth factor 1) [extracellular] up-regulates IGF1R [receptor] by binding.
  Evidence (PMID 19029956; Homo sapiens): At the cellular level, the ligands IGF1, IGF2 and insulin bind to various members of the insulin receptor (IR) - IGF1 receptor (IGF1R) family.
10. EBV gH:gL:gp42 (complex: BZLF2, gL, gH) [extracellular] up-regulates the activity of HLA-DRB1 by binding.
  Evidence (PMID 8764069; Homo sapiens, B-lymphocyte): In EBV, the gH and gL proteins form a stable complex with a third glycoprotein, termed gp42, the product of the BZLF2 open reading frame, that appears to play a role in the infection of specific cells by EBV. The extracellular domain of BZLF2 binds specifically to a b-chain allele of the major histocompatibility complex (MHC) class II HLA-DR locus
11. EBV gH:gL:gp42 (complex) [extracellular] up-regulates the activity of HLA-DRA by binding.
  Evidence (PMID 11864610; Homo sapiens, B-lymphocyte): The EBV gp42 glycoprotein binds MHC class II molecules, playing a critical role in infection of B lymphocytes. The gp42 binds HLA-DR1 using a surface site
12. Interferon-type-I (protein family: IFNA1, IFNA2, IFNA10, IFNA7, IFNA21, IFNA5, IFNA14, IFNA17, IFNB1, IFNW1, IFNA6, IFNA4, IFNA16, IFNA8, IFNK) [extracellular] up-regulates the activity of IFNAR (complex) [receptor] by binding.
  Evidence (PMID 11278538; Homo sapiens): Interferons have antiviral, antigrowth and immunomodulatory effects. The human type I interferons, IFN-alpha, IFN-beta, and IFN-omega, induce somewhat different cellular effects but act through a common receptor complex, IFNAR, composed of subunits IFNAR-1 and IFNAR-2. Human IFNAR-2 binds all type I IFNs but with lower affinity and different specificity than the IFNAR complex. Human IFNAR-1 has low intrinsic binding of human IFNs but strongly affects the affinity and differential ligand specificity of the IFNAR complex.
13. BPLF1 (Large tegument protein deneddylase, Human herpesvirus 4 strain B95-8) down-regulates the activity of IKBKG by deubiquitination.
  Evidence (PMID 24586164; Homo sapiens): In the current study, we have found that BPLF1 interferes with innate immune activation by targeting multiple intermediates along the TLR signal transduction pathway, including TRAF6, NEMO, and IκBα. BPLF1 can remove ubiquitin tags from proteins in the TLR signaling cascade. This inhibits TLR signaling and decreases the expression of immune response genes.
14. BPLF1 (Large tegument protein deneddylase, Human herpesvirus 4 strain B95-8) down-regulates the activity of TRAF6 by deubiquitination.
  Evidence (PMID 23365429; Homo sapiens, HEK-293 cell): EBV-encoded BPLF1 interacts with and deubiquitinates TRAF6 to inhibit NF-κB signaling during lytic infection. Once lytic replication is induced, BPLF1 then deubiquitinates and inactivates TRAF6 to further block NF-κB signaling, promoting efficient viral genome replication.
15. BPLF1 (Large tegument protein deneddylase, Human herpesvirus 4 strain B95-8) down-regulates the activity of NFKBIA by deubiquitination.
  Evidence (PMID 24586164; Homo sapiens): In the current study, we have found that BPLF1 interferes with innate immune activation by targeting multiple intermediates along the TLR signal transduction pathway, including TRAF6, NEMO, and IκBα. BPLF1 can remove ubiquitin tags from proteins in the TLR signaling cascade. This inhibits TLR signaling and decreases the expression of immune response genes.
16. BLLF1 (Envelope glycoprotein GP350, Human herpesvirus 4 strain B95-8) up-regulates the activity of CR2 [receptor] by binding.
  Evidence (PMID 18786993; Homo sapiens, B-lymphocyte): The binding of the Epstein-Barr virus glycoprotein gp350 by complement receptor type 2 (CR2) is critical for viral attachment to B lymphocytes.
17. BZLF1 (Lytic switch protein BZLF1, Human herpesvirus 4 strain B95-8) down-regulates the activity of IRF7 [nuclear factor] by binding.
  Evidence (PMID 20381110; Homo sapiens, HEK-293T cell): We have shown that Epstein-Barr virus (EBV) IE protein Zta (BZLF1) physically interacts with IRF7, inhibiting its ability to activate the IFN-α, IFN-β, and Tap2 promoters
18. BRLF1 (Replication and transcription activator, Human herpesvirus 4 strain B95-8) represses the expression of IFNB1 [extracellular] by transcriptional regulation.
  Evidence (PMID 20381110; Homo sapiens, HEK-293T cell): Epstein-Barr Virus BRLF1 Inhibits Transcription of IRF3 and IRF7 and Suppresses Induction of Interferon-β. These results suggest that EBV Rta is capable of regulating the activation of the IFN-β promoter.
19. BRLF1 (Replication and transcription activator, Human herpesvirus 4 strain B95-8) represses the expression of IRF7 [nuclear factor] by transcriptional regulation.
  Evidence (PMID 20381110; Homo sapiens, HEK-293T cell): EBV Rta selectively down-regulates the expression of IRF3 and IRF7, the main regulators of the Type I IFNs.
20. BRLF1 (Replication and transcription activator, Human herpesvirus 4 strain B95-8) represses the expression of IRF3 [nuclear factor] by transcriptional regulation.
  Evidence (PMID 20381110; Homo sapiens, HEK-293T cell): EBV Rta selectively down-regulates the expression of IRF3 and IRF7, the main regulators of the Type I IFNs.
21. BGLF5 (Shutoff alkaline exonuclease, Human herpesvirus 4 strain B95-8) destabilizes TLR9 [receptor] by post transcriptional regulation.
  Evidence (PMID 21191071; Homo sapiens): The EBV lytic-phase protein BGLF5 reduces TLR9 expression through mRNA degradation. We established that the EBV early protein BGLF5 degrades TLR9 mRNA in vitro, providing a mechanism for its contribution to TLR9 downregulation.
22. BGLF5 (Shutoff alkaline exonuclease, Human herpesvirus 4 strain B95-8) represses the expression of TLR2 [receptor] by post transcriptional regulation.
  Evidence (PMID 26428381; Homo sapiens, HEK-293T cell): The RNA degradation induced by EBV BGLF5 can affect immunologically relevant proteins, including TLR2. Alkaline exonuclease involved in host shutoff, downregulates TLR2.
23. LMP1 (Latent membrane protein 1, Human herpesvirus 4 strain B95-8) represses the expression of TLR9 [receptor] by transcriptional regulation (indirect).
  Evidence (PMID 20980631; Homo sapiens, RPMI-8226 cell): We determined that the EBV oncoprotein latent membrane protein 1 (LMP1) is a strong inhibitor of TLR9 transcription. These data show that the oncoprotein LMP1 downregulates TLR9 promoter activity in B cells.
24. LMP1 (Latent membrane protein 1, Human herpesvirus 4 strain B95-8) up-regulates the activity of JNK (protein family) (indirect).
  Evidence (PMID 26428373; Homo sapiens): AP1 is a dimeric transcription factor composed of members of the Jun and Fos protooncoprotein families. AP1 was found induced by LMP1 through the JNK signaling cascade, involving JNK1-mediated phosphorylation and activation of c-Jun. JNK1 activation critically relies on CTAR2 and its P379VQLSYY motif. It has long been unclear which signaling mediators at CTAR2 are involved in JNK activation.
25. LMP1 (Latent membrane protein 1, Human herpesvirus 4 strain B95-8) up-regulates the activity of PI3K (complex) (indirect).
  Evidence (PMID 26428373; Homo sapiens): Activation of the PI3-K/AKT pathway was first linked to LMP1 in the year 2003. Although it is still unclear whether this interaction is direct, expression of LMP1 CTAR1 caused (i) an enrichment of the PI3-K substrate phosphatidylinositol-3,4,5-trisphosphate (PIP3) in the plasma membrane and (ii) the phosphorylation and activation of AKT kinase, also known as protein kinase B, at serine 473.
26. LMP1 (Latent membrane protein 1, Human herpesvirus 4 strain B95-8) up-regulates the activity of NfKb-p65/p50 (complex) [nuclear factor] (indirect).
  Evidence (PMID 26428373; Homo sapiens): Soon, it has been recognized that TES1 and 2 coincide with two regions named C-terminal activating regions (CTAR) 1 and 2, respectively, that are responsible for interaction of LMP1 with cellular signaling molecules. Early studies revealed that both CTAR1 and CTAR2 contribute to the activation of NF-κB, Later, it became evident that CTAR1 primarily activates the non-canonical NF-κB pathway, while CTAR2 is responsible for canonical NF-κB activation.
27. LMP1 (Latent membrane protein 1, Human herpesvirus 4 strain B95-8) down-regulates the activity of IRF7 [nuclear factor] by sumoylation.
  Evidence (PMID 22951831; Homo sapiens, HEK-293T cell): One mechanism by which LMP1 regulates cellular activation is through the induction of protein posttranslational modifications. We have now identified a specific target of LMP1-induced sumoylation, interferon regulatory factor 7 (IRF7). We hypothesize that during EBV latency, LMP1 induces the sumoylation of IRF7, limiting its transcriptional activity and modulating the activation of innate immune responses.
28. LMP1 (Latent membrane protein 1, Human herpesvirus 4 strain B95-8) up-regulates the activity of UBE2I by binding.
  Evidence (PMID 22951831; Homo sapiens, HEK-293T cell): One mechanism by which LMP1 regulates cellular activation is through the induction of protein posttranslational modifications. We have now identified a specific target of LMP1-induced sumoylation, interferon regulatory factor 7 (IRF7). We hypothesize that during EBV latency, LMP1 induces the sumoylation of IRF7, limiting its transcriptional activity and modulating the activation of innate immune responses. We recently documented that LMP1 induces a third major protein modification by physically interacting with the SUMO-conjugating enzyme Ubc9 through CTAR3 and inducing the sumoylation of cellular proteins in latently infected cells. we identified that IRF7 is sumoylated at lysine 452.
29. LF2 (Protein LF2, Human herpesvirus 4 strain B95-8) down-regulates the activity of IRF7 [nuclear factor] by binding.
  Evidence (PMID 18987133; Homo sapiens, HEK-293T cell): EBV LF2 tegument protein specifically interacts with the central inhibitory association domain of IRF7, and this interaction leads to inhibition of the dimerization of IRF7, which suppresses IFN-alpha production and IFN-mediated immunity.
30. LMP2 (Latent membrane protein 2, Human herpesvirus 4 strain B95-8) destabilizes IFNAR (complex) [receptor] (indirect).
  Evidence (PMID 19718044; Homo sapiens): The EBV-encoded Latent Membrane Proteins, LMP2A and LMP2B, Limit the Actions of Interferon by Targeting Interferon Receptors for Degradation.LMP2A and LMP2B increase the turnover and degradation of IFNAR1 and IFNGR1. LMP2A and LMP2B reduce the half-life of IFNAR1 and IFNGR1.
31. LMP2 (Latent membrane protein 2, Human herpesvirus 4 strain B95-8) destabilizes IFNGR2/INFGR1 (complex) [receptor] (indirect).
  Evidence (PMID 19718044; Homo sapiens): The EBV-encoded Latent Membrane Proteins, LMP2A and LMP2B, Limit the Actions of Interferon by Targeting Interferon Receptors for Degradation. LMP2A and LMP2B increase the turnover and degradation of IFNAR1 and IFNGR1. LMP2A and LMP2B reduce the half-life of IFNAR1 and IFNGR1.
32. BGLF4 (Serine/threonine-protein kinase BGLF4, Human herpesvirus 4 strain B95-8) down-regulates the activity of IRF3 [nuclear factor] by phosphorylation at Ser123 (DFSQPDTsPDTNGGG), Ser173 (PCPQPLRsPSLDNPT), Thr180 (SPSLDNPtPFPNLGP).
  Evidence (PMID 19052084; Homo sapiens, HEK-293T cell): BGLF4 kinase interacts physically with and phosphorylates IRF3, which is the initial activator of transcription in the innate immune response. BGLF4 suppresses IRF3-dependent transcriptional activation. Data here suggest that Ser123, Ser173, and Thr180 contribute additively to the BGLF4-mediated repression of the IRF3 transactivation activity.
33. USP7 (Ubiquitin C-terminal hydrolase 7) up-regulates TP53 [nuclear factor] by deubiquitination.
  Evidence (PMID 16082221; Homo sapiens): Hausp counteracts the destabilizing effect of mdm2 by direct deubiquitination of p53.
34. TLR2 (Toll-like receptor 2) [receptor] up-regulates the activity of TIRAP by binding.
  Evidence (PMID 22664090; Mus musculus): To initiate the innate immune response, Toll-like receptors (TLRs) associate with cytoplasmic adaptor proteins through TIR (Toll/interleukin-1 receptor) domain interactions. The four principal signaling adaptor proteins include MyD88, MAL, TRIF and TRAM, and the fifth protein SARM, involved in negative regulation of TLR pathways, is usually considered a part of the TIR domain-containing adaptor protein group
35. TLR2 [receptor] up-regulates the activity of TICAM1 by binding.
  Evidence (PMID 22664090; Mus musculus): To initiate the innate immune response, Toll-like receptors (TLRs) associate with cytoplasmic adaptor proteins through TIR (Toll/interleukin-1 receptor) domain interactions. The four principal signaling adaptor proteins include MyD88, MAL, TRIF and TRAM, and the fifth protein SARM, involved in negative regulation of TLR pathways, is usually considered a part of the TIR domain-containing adaptor protein group
36. IGF1R (Insulin-like growth factor 1 receptor) [receptor] up-regulates PI3K (complex) by binding.
  Evidence (PMID 18595745; Homo sapiens): Igf-1 activated both the pi3k and the extracellular signal-regulated kinase [?] (erk [?]) Pathways as evidenced by phosphorylation of either akt or erk1 [?]/2 (respectively)
37. IGF1R [receptor] up-regulates CSK (indirect).
  Evidence (PMID 10026153; Homo sapiens): The results suggest that c-src and csk are involved in igf-ir and ir signaling and that the interaction of csk with the igf-ir may play a role in the decrease in c-src activity following igf-i stimulation
38. IGF1R [receptor] up-regulates the activity of AKT (protein family) (indirect).
  Evidence (PMID 11715022; Mus musculus, C2C12 cell): we show that IGF-1 unexpectedly acts via Akt to antagonize calcineurin signalling during myotube hypertrophy.
39. CR2 (Complement receptor type 2) [receptor] up-regulates the activity of CD19 [receptor] by binding.
  Evidence (PMID 31732528; Homo sapiens, B-lymphocyte): Complement receptor type 2 (CR2)/CD21 plays a key role in the development of high-affinity Abs and long-lasting memory to foreign Ags. When CR2 is bound by its primary C3 activation fragment–derived ligand, designated C3d, it coassociates with CD19 on B cells to amplify BCR signaling.
40. TLR9 (Toll-like receptor 9) [receptor] up-regulates the activity of TIRAP by binding.
  Evidence (PMID 22664090; Mus musculus): To initiate the innate immune response, Toll-like receptors (TLRs) associate with cytoplasmic adaptor proteins through TIR (Toll/interleukin-1 receptor) domain interactions. The four principal signaling adaptor proteins include MyD88, MAL, TRIF and TRAM, and the fifth protein SARM, involved in negative regulation of TLR pathways, is usually considered a part of the TIR domain-containing adaptor protein group
41. TLR9 [receptor] up-regulates the activity of TICAM1 by binding.
  Evidence (PMID 22664090; Mus musculus): To initiate the innate immune response, Toll-like receptors (TLRs) associate with cytoplasmic adaptor proteins through TIR (Toll/interleukin-1 receptor) domain interactions. The four principal signaling adaptor proteins include MyD88, MAL, TRIF and TRAM, and the fifth protein SARM, involved in negative regulation of TLR pathways, is usually considered a part of the TIR domain-containing adaptor protein group
42. IFNGR2/INFGR1 (complex: IFNGR1, IFNGR2) [receptor] up-regulates the activity of JAK2 by binding.
  Evidence (PMID 23898330; Homo sapiens, macrophage): In the classical model of IFNgamma signaling, dimeric IFNgamma cross-links the IFNGR1 receptor subunit that results in allosteric changes in receptor cytoplasmic domain. This results in movement of JAK2 from receptor subunit IFNGR2 to IFNGR1. The JAKs autophosphorylate and then phosphorylate IFNGR1 cytoplasmic domain. This results in binding, phosphorylation, and dimer formation of STAT1_. The dimeric STAT1_ dissociates from receptor and undergoes nuclear translocation via an intrinsic NLS for specific gene activation
43. IFNGR2/INFGR1 (complex) [receptor] up-regulates the activity of STAT1 [nuclear factor] by binding.
  Evidence (PMID 23898330; Homo sapiens): In the classical model of IFNgamma signaling, dimeric IFNgamma cross-links the IFNGR1 receptor subunit that results in allosteric changes in receptor cytoplasmic domain. This results in movement of JAK2 from receptor subunit IFNGR2 to IFNGR1. The JAKs autophosphorylate and then phosphorylate IFNGR1 cytoplasmic domain. This results in binding, phosphorylation, and dimer formation of STAT1_. The dimeric STAT1_ dissociates from receptor and undergoes nuclear translocation via an intrinsic NLS for specific gene activation
44. IFNAR (complex: IFNAR1, IFNAR2) [receptor] up-regulates the activity of PI3K (complex) by binding.
  Evidence (PMID 21631354; Homo sapiens): These results indicate that NF-κB activation by IFN via the PI3K pathway is distinct from the ISRE-driven mechanism in regulating gene expression. Activation of PI3K/AKT by IFN has also been described through the insulin receptor substrate 1 (Uddin and others 1997) and through the direct interaction of PI3K with IFNAR1, which also leads to induction of NF-κB activity
45. IFNAR (complex) [receptor] up-regulates the activity of TYK2 by binding.
  Evidence (PMID 15120645; Homo sapiens): Despite signaling through distinct receptor complexes, type I IFNs and IFN-lambda activate similar signaling events and biological activities, consistent with their common ability to mediate an antiviral state in cells (Fig. 6). In both cases, receptor engagement leads via the activation of the Jak kinases Jak1 and Tyk2 to the activation of the IFN-stimulated gene factor 3 (ISGF3) transcription complex, composed of latent transcriptional factors of the Signal Transducers and Activators of Transcription (STAT) family, Stat1 and Stat2, and of the interferon regulatory factor (IRF) IRF9 (ISGF3g or p48).
46. IFNAR (complex) [receptor] up-regulates the activity of JAK1 by binding.
  Evidence (PMID 15120645; Homo sapiens): Despite signaling through distinct receptor complexes, type I IFNs and IFN-lambda activate similar signaling events and biological activities, consistent with their common ability to mediate an antiviral state in cells (Fig. 6). In both cases, receptor engagement leads via the activation of the Jak kinases Jak1 and Tyk2 to the activation of the IFN-stimulated gene factor 3 (ISGF3) transcription complex, composed of latent transcriptional factors of the Signal Transducers and Activators of Transcription (STAT) family, Stat1 and Stat2, and of the interferon regulatory factor (IRF) IRF9 (ISGF3g or p48).
47. HLA-DRA (HLA class II histocompatibility antigen, DR alpha chain) up-regulates Membrane_fusion (phenotype) (indirect).
  Evidence (PMID 21178476; Homo sapiens, B-lymphocyte): Fusion with a B cell requires a ternary complex of gHgLgp42. Fusion is triggered by an interaction between gp42 and HLA class II.
48. HLA-DRB1 (HLA class II histocompatibility antigen, DRB1 beta chain) up-regulates Membrane_fusion (phenotype) (indirect).
  Evidence (PMID 21178476; Homo sapiens, B-lymphocyte): Fusion with a B cell requires a ternary complex of gHgLgp42. Fusion is triggered by an interaction between gp42 and HLA class II.
49. NFKBIA (NF-kappa-B inhibitor alpha) down-regulates the activity of NfKb-p65/p50 (complex) [nuclear factor] by binding.
  Evidence (PMID 1340770; Homo sapiens): Nf-kappa b is an inducible transcription factor comprised of a 50-kd (p50) and a 65-kd (p65) subunit. Induction of nf-kappa b activity, which is a critical event in many signal transduction pathways, involves release from a cytoplasmic inhibitory protein, i kappa b, followed by translocation of the active transcription factor complex into the nucleus. we demonstrate by in vitro and in vivo methods that the recently cloned i kappa b/mad-3 interacts with both the p50 and p65 subunits of nf-kappa b
50. UBE2I (SUMO-conjugating enzyme UBC9) down-regulates the activity of IRF7 [nuclear factor] by sumoylation at Lys452 (EKSLVLVkLEPWLCR).
  Evidence (PMID 22951831; Homo sapiens, HEK-293T cell): One mechanism by which LMP1 regulates cellular activation is through the induction of protein posttranslational modifications. We have now identified a specific target of LMP1-induced sumoylation, interferon regulatory factor 7 (IRF7). We hypothesize that during EBV latency, LMP1 induces the sumoylation of IRF7, limiting its transcriptional activity and modulating the activation of innate immune responses. We recently documented that LMP1 induces a third major protein modification by physically interacting with the SUMO-conjugating enzyme Ubc9 through CTAR3 and inducing the sumoylation of cellular proteins in latently infected cells. we identified that IRF7 is sumoylated at lysine 452.
51. TRAF6 (TNF receptor-associated factor 6) up-regulates the activity of MAP3K7 by ubiquitination at Lys34 (NFEEIDYkEIEVEEV).
  Evidence (PMID 18758450; Homo sapiens): Intriguingly, TGF-beta-induced TRAF6-mediated Lys 63-linked polyubiquitylation of TAK1 Lys 34 correlates with TAK1 activation. Our data show that TGF-beta specifically activates TAK1 through interaction of TbetaRI with TRAF6, whereas activation of Smad2 is not dependent on TRAF6.
52. PI3K (complex: PIK3R1, PIK3CA) up-regulates the activity of AKT (protein family) by phosphorylation.
  Evidence (PMID 15526160; Homo sapiens): C-Kit promotes survival via PI3-kinase-dependent activation of Akt and phosphorylation of Bad, a pro-apoptotic molecule, at S136 in vivo.
53. JNK (protein family: MAPK8, MAPK9, MAPK10) up-regulates Apoptosis (phenotype) (indirect).
  Evidence (PMID 18931691; Homo sapiens): JNKs activate apoptotic signaling by the upregulation pro-apoptotic genes via the transactivation of specific transcription factors or by directly modulating the activities of mitochondrial pro- and anti-apoptotic proteins through distinct phosphorylation events.
54. JNK (protein family) up-regulates the activity of AP1 (complex) [nuclear factor] by binding.
  Evidence (PMID 24315690; Homo sapiens): In addition to the possible regulation of the transcription factor c-Jun by phosphorylation via the c-Jun N-terminal kinase (JNK) or the kinases ERK1, ERK2 and GSK3β, further signaling pathways lead to an up-regulation of c-Jun protein and thus AP-1 activity
55. TP53 (Cellular tumor antigen p53) [nuclear factor] up-regulates Apoptosis (phenotype) (indirect).
  Evidence (PMID 24212651; Homo sapiens): P53 is a nuclear transcription factor with a pro-apoptotic function
56. IRF3 (Interferon regulatory factor 3) [nuclear factor] up-regulates Immune_response (phenotype) (indirect).
  Evidence (PMID 12692549; Homo sapiens): The transcription factors interferon regulatory factor 3 (IRF3) and NF-B are required for the expression of many genes involved in the innate immune response.
57. IRF3 [nuclear factor] up-regulates Interferon_Production (phenotype) (indirect).
  Evidence (PMID 20610653; Mus musculus, MEF cell): Type 1 IFNs are induced in a cell type-specific manner through Toll-like receptor and RIG-I-like receptor pathways, both of which activate interferon regulatory factors (IRFs) and nuclear factor _B (NF-_B) transcription factors.
58. IRF7 (Interferon regulatory factor 7) [nuclear factor] increases the expression of Interferon-type-I (protein family) [extracellular] by transcriptional regulation (indirect).
  Evidence (PMID 16612387; Homo sapiens): Ikkalfa can also phosphorylate and activate interferon regulatory factor-7 (irf7), which is required for interferon-alfa (ifnalfa) production.
59. NfKb-p65/p50 (complex: NFKB1, RELA) [nuclear factor] increases the expression of NLRP3 inflammasome (complex) by transcriptional regulation (indirect).
  Evidence (PMID 28531279; Homo sapiens): The activation of NLRP3 inflammasomes in macrophages requires two stimuli. The first signal, called priming, is provided by an inflammatory stimulus such as TLRs and TNF-α receptor (TNFR) that leads to NF-κB-mediated NLRP3 expression and post-translational modifications of NLRP3
60. NfKb-p65/p50 (complex) [nuclear factor] up-regulates Interferon_Production (phenotype) (indirect).
  Evidence (PMID 20610653; Mus musculus, MEF cell): Type 1 IFNs are induced in a cell type-specific manner through Toll-like receptor and RIG-I-like receptor pathways, both of which activate interferon regulatory factors (IRFs) and nuclear factor _B (NF-_B) transcription factors.
61. NfKb-p65/p50 (complex) [nuclear factor] up-regulates Immune_response (phenotype) (indirect).
  Evidence (PMID 12692549; Homo sapiens): The transcription factors interferon regulatory factor 3 (IRF3) and NF-B are required for the expression of many genes involved in the innate immune response.
62. NfKb-p65/p50 (complex) [nuclear factor] increases the expression of EBNA1 (Epstein-Barr nuclear antigen 1, Human herpesvirus 4 strain B95-8) by transcriptional regulation.
  Evidence (PMID 29659505; Homo sapiens): We found that EBV-encoded Qp-EBNA1 can be upregulated by NF-κB, while EBNA1 protein expression has been shown to negatively regulate NF-κB activation by inhibiting IKKα/β phosphorylation
63. CD19 (B-lymphocyte antigen CD19) [receptor] up-regulates the activity of PI3K (complex) by binding.
  Evidence (PMID 25673924; Mus musculus, B-lymphocyte): CD19 has an extracellular region containing two C2-type Ig-like domains and a cytoplasmic region of ~240 amino acids with 9 conserved tyrosine residues24. Lyn, a Src-family protein tyrosine kinase member, is the dominant kinase that phosphorylates CD19 upon stimulation. Once tyrosyl-phosphorylated, CD19 serves as a membrane-bound adaptor protein for Src homology 2-containing signaling molecules such as Lyn, Vav, and phosphatidylinositol 3-kinase, which further mediate downstream activation cascades.
64. CD19 [receptor] up-regulates B_cell_maturation (phenotype) (indirect).
  Evidence (PMID 25673924; Mus musculus, B-lymphocyte): CD19 is a crucial regulator of B cell activation.
65. CD19 [receptor] up-regulates the activity of LYN by binding.
  Evidence (PMID 25673924; Mus musculus, B-lymphocyte): CD19 has an extracellular region containing two C2-type Ig-like domains and a cytoplasmic region of ~240 amino acids with 9 conserved tyrosine residues24. Lyn, a Src-family protein tyrosine kinase member, is the dominant kinase that phosphorylates CD19 upon stimulation. Once tyrosyl-phosphorylated, CD19 serves as a membrane-bound adaptor protein for Src homology 2-containing signaling molecules such as Lyn, Vav, and phosphatidylinositol 3-kinase, which further mediate downstream activation cascades.
66. MAP3K7 (Mitogen-activated protein kinase kinase kinase 7) up-regulates the activity of NfKb-p65/p50 (complex) [nuclear factor] (indirect).
  Evidence (PMID 9480845; Homo sapiens): Overexpression of tak1 together with its activator protein, tak1 binding protein 1 (tab1), induced the nuclear translocation of nf-kappa b p50/p65 heterodimer accompanied by the degradation of i kappa b alpha and i kappa b beta, and the expression of kappa b-dependent reporter gene...[]...These Results suggest that tak1 induces nf-kappa b activation through a novel nik-independent signaling pathway
67. MAP3K7 up-regulates the activity of IKK-complex (complex) by phosphorylation.
  Evidence (PMID 21133840; Homo sapiens): RIP-1 recruitment of MEKK-3 and transforming growth factor-beta (TGFbeta)-activated kinase (TAK1) subsequently activates the IKK (inhibitor of κB kinase) complex
68. JAK2 (Tyrosine-protein kinase JAK2) up-regulates STAT1 [nuclear factor] by phosphorylation at Tyr701 (DGPKGTGyIKTELIS).
  Evidence (PMID 15322115; Homo sapiens, HeLa cell): Phosphorylation at tyr701 by the janus family of tyrosine kinases (jak) leads to stat1 dimerization via its src homology 2 domains, exposure of a dimer-specific nuclear localization signal, and subsequent nuclear translocation.
69. EBNA1 (Epstein-Barr nuclear antigen 1, Human herpesvirus 4 strain B95-8) increases the expression of STAT1 [nuclear factor] by transcriptional regulation (indirect).
  Evidence (PMID 17486072; Homo sapiens, AGS cell, HONE-1 cell): EBNA1 enhances the expression and activity of STAT1. EBNA1 also induced STAT1 expression, with associated enhancement of IFNγ-induced activation. The ability of EBNA1 to enhance IFNγ-induced STAT1 signaling was observed at the protein level by enhanced nuclear translocation of STAT1 (Figure 3b) and at the transcriptional level.
70. EBNA1 (Epstein-Barr nuclear antigen 1, Human herpesvirus 4 strain B95-8) down-regulates the activity of IKK-complex (complex) (indirect).
  Evidence (PMID 29659505; Homo sapiens): EBNA1 has been reported to block p65 activation by inhibiting IKKα/β through an unknown mechanism, we suggest that, in NPC, NF-κB signaling and EBNA1 may form a regulatory loop which supports EBV latent gene expression, while also limiting NF-κB activity
71. EBNA1 (Epstein-Barr nuclear antigen 1, Human herpesvirus 4 strain B95-8) down-regulates the quantity of SMAD2 by destabilization (indirect).
  Evidence (PMID 17486072; Homo sapiens, nasopharyngeal carcinoma cell): The studies described above show that SMAD2 protein levels are reduced by EBNA1 with consequent attenuation of SMAD2 activation in response to TGFβ1. This analysis confirmed the stability of the EBNA1 protein and revealed that the SMAD2 protein is more rapidly degraded in Ad/AH cells expressing EBNA1 as compared to the control cells.
72. JAK1 (Tyrosine-protein kinase JAK1) up-regulates the activity of IFNGR2/INFGR1 (complex) [receptor] by phosphorylation.
  Evidence (PMID 19041276; Homo sapiens, macrophage): The activation of this signaling pathway involves the binding of IFN-g to two IFN-g receptor (IFN-gR) subunits, made up of respective IFNgR1:IFNgR2 pairs, which dimerize upon IFN-g binding to form the IFN-gR complex. Two JAKs, JAK1and JAK2,which bind to each IFN-gR subunits, respectively through their N-terminal domains, both become activated by tyrosine phosphorylation in a JAK2-dependent process.
73. TYK2 (Non-receptor tyrosine-protein kinase TYK2) up-regulates the activity of STAT1 [nuclear factor] by phosphorylation at Tyr701 (DGPKGTGyIKTELIS).
  Evidence (PMID 7657660; in vitro): Co-expression of Stat1 with Tyk2, Jak1, or Jak2 resulted in the specific tyrosine phosphorylation of Stat1 at Tyr701Phosphorylation of purified Stat1 was necessary and sufficient for the acquisition of DNA binding activity.
74. CSK (Tyrosine-protein kinase CSK) down-regulates LYN by phosphorylation at Tyr508 (YTATEGQyQQQP).
  Evidence (PMID 15626731; Homo sapiens, B-lymphocyte): Lyn tyr507 kinase, csk, is recruited by pag, which targets lipid rafts by palmitoylation.Thus, our data suggest that il-6 treatment induces the translocation of cd45 to lipid rafts sequentially, followed by the association of cd45 with lyn and pag;dephosphorylation of lyn tyr507 and pag tyr314;lyn activation;and csk release from lipid rafts
75. TIRAP (Toll/interleukin-1 receptor domain-containing adapter protein) up-regulates the activity of MYD88 by binding.
  Evidence (PMID 11544529; Homo sapiens): Here we describe a protein, Mal (MyD88-adapter-like), which joins MyD88 as a cytoplasmic TlR-domain-containing protein in the human genome. Mal activates NF-_B, Jun amino-terminal kinase and extracellular signal-regulated kinase-1 and -2.
76. TICAM1 (TIR domain-containing adapter molecule 1) up-regulates the activity of TBK1 by binding.
  Evidence (PMID 14530355; Homo sapiens, HEK-293 cell): Toll/il-1 receptor domain-containing adaptor inducing ifn-beta (trif) associates with tnf receptor-associated factor 6 and tank-binding kinase 1, and activates two distinct transcription factors, nf-kappa b and ifn-regulatory factor-3, in the toll-like receptor signaling
77. NLRP3 inflammasome (complex: CASP1, NLRP3, PYCARD) up-regulates Inflammation (phenotype) (indirect).
  Evidence (PMID 32133002; Homo sapiens): Both the NLRP3 inflammasome activation and the subsequent inflammation play significant roles in defending against viral infections. However, aberrant NLRP3 inflammasome activation or chronic inflammation can also lead to severe pathological injury. Accordingly, activation of the NLRP3 inflammasome and its associated inflammation is a double-edged sword for host to defense viral infection. Modulating the NLRP3 inflammasome activity can prove to be a promising strategy for the intervention of viral diseases.
78. AKT (protein family: AKT1, AKT2, AKT3) up-regulates IKK-complex (complex) by phosphorylation.
  Evidence (PMID 19609947; Homo sapiens, thymoma cell): Although there are likely to be multiple levels of crosstalk between the pi3k-akt and nf-kb pathways, one mechanism has been attributed to direct phosphorylation of the amino acid residue t23 on ikb kinase alfa (ikkalfa) by akt, thereby leading to activation of this kinase upstream of nf-kb akt mediates ikkalpha phosphorylation at threonine 23 akt transiently associates in vivo with ikk and induces ikk activation. Akt mediates ikkalfa phosphorylation at threonine 23.Akt phosphorylates ikkalpha on t23, and this phosphorylation event is a prerequisite for the phosphorylation of p65 at s534 by ikkalpha and beta
79. STAT1 (Signal transducer and activator of transcription 1-alpha/beta) [nuclear factor] down-regulates NfKb-p65/p50 (complex) [nuclear factor] by binding.
  Evidence (PMID 16481475; Homo sapiens): Acetylated stat1 is able to interact with nf-kappab p65. As a consequence, p65 dna binding, nuclear localization, and expression of anti-apoptotic nf-kappab target genes decrease.
80. STAT1 [nuclear factor] increases the expression of IRF7 [nuclear factor] by transcriptional regulation (indirect).
  Evidence (PMID 16628196; Homo sapiens, keratinocyte): The activation of STAT1 by IFNs not only induces chemokine production, but also results in the expression of IRF-7 and TLR3, thus amplifying the dsRNA-provoked reaction in a positive-feedback manner during viral infection.
81. AP1 (complex: FOS, JUN) [nuclear factor] up-regulates the activity of Immune_response (phenotype) (indirect).
  Evidence (PMID 21561061; Homo sapiens): AP-1 regulates transcription of many genes involved in viralpathogenesis, including pro-inflammatory and antiviral cytokineslike IL-6,33IL-8,34RANTES,35MCP-1,19interferons,9etc., thatare characteristic of an infection. SARS pathology is the result ofan exacerbated pro-inflammatory immune response by cytokinesin the lungs of patients and in infected animal models.
82. AP1 (complex) [nuclear factor] up-regulates Proliferation (phenotype) (indirect).
  Evidence (PMID 9878062; Homo sapiens): AP‐1 proteins, including c‐Fos and c‐Jun, are prominent nuclear targets of growth factor induced signaling, making AP‐1 a candidate nuclear effector of growth factor induced proliferation.
83. LYN (Tyrosine-protein kinase Lyn) up-regulates the activity of MAP4K1 by phosphorylation at Tyr381 (SESSDDDyDDVDIPT).
  Evidence (PMID 11514608; Chlorocebus aethiops): BCR ligation induced rapid tyrosine-phosphorylation of HPK1 mainly by Syk and Lyn, resulting in its association with BASH and catalytic activation. Tyr-379 within HPK1 is essential for binding to BASH and thus strongly suggest that the DDDYDDV sequence containing the phosphorylated Tyr-379 is the binding site for the BASH SH2 domain.
84. MYD88 (Myeloid differentiation primary response protein MyD88) up-regulates the activity of TRAF6 by binding.
  Evidence (PMID 28404732; Homo sapiens): In innate immunity, nearly all Toll-like receptors (TLRs), as well as the receptors of the interleukin 1 (IL-1) family of cytokines, initiate signaling by recruiting the adaptor protein MyD88. This is followed by the interaction of IL-1-receptor (IL-R)-associated kinase 4 (IRAK4) with MyD88 and then the interaction of other IRAK family members with IRAK4, to form an oligomeric complex, termed the Myddosome (8, 9). IRAK1 and IRAK2 can then interact with TRAF6 (10, 11) and induce TRAF6 dimerization (12), which triggers the activation of its E3 ligase activity
85. TBK1 (Serine/threonine-protein kinase TBK1) up-regulates the activity of IRF3 [nuclear factor] by phosphorylation at Ser385 (MARVGGAsSLENTVD).
  Evidence (PMID 18440553; in vitro): Virus-induced phosphoactivation of irf-3, thought to be mediated directly or indirectly by ikk? And/or tbk1 occurs in the c-terminal region of irf-3 at seven ser/thr residues, 385sslentvdlhisnshplslts405 (fig. 1a).Within This region, irf-3 has two phosphorylation sites: site 1 includes ser385 and ser386, whereas site 2 includes ser396, ser398, ser402, ser405, and thr404.
86. IKK-complex (complex: IKBKB, CHUK, IKBKG) down-regulates NFKBIA by phosphorylation at Ser32 (LLDDRHDsGLDSMKD).
  Evidence (PMID 9346241; Homo sapiens): We described the purification of a 900 kda protein kinase complex, the ikb kinase (ikk), that phosphorylates ikbalfa and ikbbeta at the sites that mediate their ubiquitination and degradation
87. IKK-complex (complex) up-regulates NfKb-p65/p50 (complex) [nuclear factor] by phosphorylation.
  Evidence (PMID 15489227; Homo sapiens): Chromatographic fractionation of cell extracts allowed the identification of two distinct enzymatic activities phosphorylating ser-536. Peak 1 represents an unknown kinase, whereas peak 2 contained ikkalpha, ikkbeta, ikkepsilon, and tbk1. collectively, our results provide evidence for at least five kinases that converge on ser-536 of p65 and a novel function for this phosphorylation site in the recruitment of components of the basal transcriptional machinery to the interleukin-8 promoter.
88. MAP4K1 (Mitogen-activated protein kinase kinase kinase kinase 1) up-regulates MAP3K7 (indirect).
  Evidence (PMID 10224067; Homo sapiens): These studies establish that hpk1 acts as an upstream activator for the tak1-sek-jnk1 module in relaying the tgf-_ signal into the nuclei in 293t cells.
89. MAP4K1 up-regulates MAP3K1 by phosphorylation.
  Evidence (PMID 8824585; Homo sapiens): Hpk1 binds and phosphorylates mekk1 directly,
90. MAP3K1 (Mitogen-activated protein kinase kinase kinase 1) up-regulates the activity of STAT3 by phosphorylation at Ser727 (NTIDLPMsPRTLDSL).
  Evidence (PMID 17563747; Homo sapiens): Phosphorylation of s727 induces pin1 binding which increases transcription. Pin1 binding increases stat3 interaction with p300 and dna.
91. STAT3 (Signal transducer and activator of transcription 3) up-regulates T_cell_activation (phenotype) [extracellular] (indirect).
  Evidence (PMID 32454942; Homo sapiens): IL-1β, an inflammatory cytokine primarily expressed in activated macrophages, monocytes, and microglia, significantly contributes to MS development. IL-1β promotes differentiation of T cells into Th17 cells via the STAT3 pathway and thereby promotes and aggravates the inflammatory environment in the CNS

Genes: AKT1, AKT2, AKT3, BGLF4, BGLF5, BLLF1, BPLF1, BRLF1, BZLF1, BZLF2, CASP1, CD19, CHUK, CR2, CSK, EBNA1, FOS, HLA-DRA, HLA-DRB1, IFNA1, IFNA10, IFNA14, IFNA16, IFNA17, IFNA2, IFNA21, IFNA4, IFNA5, IFNA6, IFNA7, IFNA8, IFNAR1, IFNAR2, IFNB1, IFNGR1, IFNGR2, IFNK, IFNW1, IGF1, IGF1R, IKBKB, IKBKG, IRF3, IRF7, JAK1, JAK2, JUN, LF2, LMP1, LMP2, LYN, MAP3K1, MAP3K7, MAP4K1, MAPK10, MAPK8, MAPK9, MYD88, NFKB1, NFKBIA, NLRP3, PIK3CA, PIK3R1, PYCARD, RELA, SMAD2, STAT1, STAT3, TBK1, TGFB1, TICAM1, TIRAP, TLR2, TLR9, TNF, TP53, TRAF6, TYK2, UBE2I, USP7, gH, gL